Ankrah2021 - Genome scale metabolic model of Drosophila gut microbe Acetobacter tropicalis (BioModels MODEL2002040004): Valine biosynthesis
Organism: Acetobacter tropicalis
4 reactions and 6 genes.

1. Acetolactate synthase (ACLS), EC 2.2.1.6
   H+ + 2 Pyruvate -> (S)-2-Acetolactate + CO2  (cytoplasm)
   Genes: AtDm6_0293 and AtDm6_2065 and AtDm6_2064

2. Ketol-acid reductoisomerase (2,3-dihydroxy-3-methylbutanoate) (KARA1), EC 1.1.1.383, 1.1.1.86
   (S)-2-Acetolactate + H+ + Nicotinamide adenine dinucleotide phosphate - reduced <-> (R)-2,3-Dihydroxy-3-methylbutanoate + Nicotinamide adenine dinucleotide phosphate  (cytoplasm)
   Genes: AtDm6_2063

3. Dihydroxy-acid dehydratase (2,3-dihydroxy-3-methylbutanoate) (DHAD1), EC 4.2.1.9
   (R)-2,3-Dihydroxy-3-methylbutanoate -> 3-Methyl-2-oxobutanoate + H2O  (cytoplasm)
   Genes: AtDm6_1821

4. Valine transaminase (VALTA), EC 2.6.1.42
   3-Methyl-2-oxobutanoate + L-Glutamate <-> 2-Oxoglutarate + L-Valine  (cytoplasm)
   Genes: AtDm6_1228